# References for The Light-driven K+ Carrier (MC2) Family (TC 2.B.67)

Yang, H., J. Yi, S. Pang, K. Ye, Z. Ye, Q. Duan, Z. Yan, C. Lian, Y. Yang, L. Zhu, D.H. Qu, and C. Bao. (2022). A Light-Driven Molecular Machine Controls K Channel Transport and Induces Cancer Cell Apoptosis. Angew Chem Int Ed Engl e202204605. [Epub: Ahead of Print]